Pathway figure: cGAS‒STING signaling and function in metabolism and kidney diseases
Paper: cGAS‒STING signaling and function in metabolism and kidney diseases. Juli Bai, et al. J Mol Cell Biol. 2021 Oct;13(10):728-738. PMC8718186, F1
Possible Homo sapiens genes, matched automatically to the figure's text: TBK1, IRF3, CGAS

Caption: The cGAS‒STING pathway in inflammatory and IFN responses. cGAS is activated upon detecting foreign DNA or self-DNA aberrantly localized in the cytosol. Activated cGAS uses ATP and GTP as substrates to synthesize the second messenger cGAMP, which binds to and activates STING. STING recruits TBK1, which in turn autophosphorylates itself and IRF3, leading to the production of type I IFN. Activated STING also activates IKK, which promotes NF-κB nuclear translocation-induced gene expression of inflammatory cytokines.
